Organism: Raphanus sativus (Radish) (Raphanus raphanistrum var. sativus)

Member: Chalcone--flavanone isomerase, gene CHI, UniProt O22651, EC 5.5.1.6
  a chalcone = a flavanone.
Member: Chalcone synthase, gene CHS, UniProt O22652, EC 2.3.1.74
  (E)-4-coumaroyl-CoA + 3 malonyl-CoA + 3 H(+) = 2',4,4',6'-tetrahydroxychalcone + 3 CO2 + 4 CoA [RHEA:11128]
  Function: The primary product of this enzyme is 4,2',4',6'-tetrahydroxychalcone (also termed naringenin-chalcone or chalcone) which can under specific conditions spontaneously isomerize into naringenin.

Pathway: flavonoid biosynthesis (secondary metabolite biosynthesis) in Raphanus sativus (Radish) (Raphanus raphanistrum var. sativus).
